decreased oocyte maturation leads to decreased, Fertility
Key event relationship 2293, AOP-Wiki
Upstream event: decreased oocyte maturation
Downstream event: decreased, Fertility

Part of:
- Inhibition of 11β-hydroxylase leading to decresed population trajectory (AOP 349)